# probable amino acid permease (PA1194)

Organism: Pseudomonas aeruginosa PAO1
Location: Cytoplasmic Membrane
General function: amino acid transmembrane transport, amino acid transport
Specific function: amino acid transmembrane transporter activity

## Gene Ontology
Component: membrane; integral component of membrane
Function: amino acid transmembrane transporter activity
Process: amino acid transmembrane transport; amino acid transport